Protein glycin-2-yl radical
KEGG compound C05312
Also called: [Enzyme]-glycin-2-yl radical

## Properties
Formula: C3H3N2O2R2

## Reactions
S-Adenosyl-L-methionine + Dihydroflavodoxin + Protein glycine <=> 5'-Deoxyadenosine + L-Methionine + Flavodoxin semiquinone + Protein glycin-2-yl radical (R04710, EC 1.97.1.4)

## Comment
Generic compound in reaction hierarchy
Active form of glycyl radical enzymes

## Cross-references
PubChem: 7694
ChEBI: 10175
